Signalling family: PMCH signalling
Organism: Mus musculus
Source: CellChatDB v2

Ligand -> receptor pairs (+ joins subunits):
- Pmch -> Mchr1 (secreted signaling; KEGG: mmu04080)
- Pmch -> Mertk (secreted signaling; PMID 30501104)

Ligand-side genes: Pmch (Pro-MCH)
Receptor genes: Mchr1 (Melanin-concentrating hormone receptor 1); Mertk (Tyrosine-protein kinase Mer)